SynGO synapse annotation of Gabra5
Organism: Rattus norvegicus
Type: Gene Ontology causal activity model
Rationale: Fig.4: "Consistent with the finding that the IPSPs elicited by bitufted dendrite-preferring cells were insensitive to the α1/2/3 subunit-selective agonist, zolpidem (Figs 2C,E and 4Ab), these IPSPs were sensitive to IAalpha5 (1 μM, Fig. 4Ab,Bb,C)" Fig.5: "This indicates a predominantly postsynaptic site for the changes in IPSP amplitude with bath application of zolpidem, IAalpha5, or zinc.". Experimental description: "Synaptic α5 Subunit-Containing GABAA Receptors Mediate IPSPs Elicited by Dendrite-Preferring Cells in Rat Neocortex"
Gene products: Gabra5

Annotated activities:
1. transmitter-gated monoatomic ion channel activity involved in regulation of postsynaptic membrane potential, enabled by Gabra5 [PMID 17951598]
   occurs in: GABA-ergic synapse (part of neocortex) [PMID 17951598]